# Ethylone
KEGG compound C22709
Also called: 2-Ethylamino-1-(3,4-methylenedioxyphenyl)propan-1-one

Properties
- Formula: C12H15NO3
- Exact mass: 221.1052
- Mol weight: 221.25

Classification
- Narcotics and psychotropics in Japan [br08308.html] > Narcotics by Cabinet Order Article 1 (163 substances)

Cross-references
- CAS: 1112937-64-0
- PubChem: 497620064
